Nomifensine
organism not stated, Comparative Toxicogenomics Database, MeSH D009627

Nomifensine results in decreased activity of protein:
- SLC6A3 (PMID 11719704)
